Plasma Proteome Profiling of Patients With In-stent Restenosis by Tandem Mass Tag-Based Quantitative Proteomics Approach
Plasma Proteome Profiling of Patients With In-stent Restenosis by Tandem Mass Tag-Based Quantitative Proteomics Approach. Jingyuan Hou, et al. Front Cardiovasc Med. 2022;9:793405. PMC8899613, F8

Network of protein interactions in ISR involved in (A) focal adhesion, (B) platelet activation, (C) Rap1 signaling pathway, (D) regulation of actin cytoskeleton, (E) cholesterol metabolism pathway.

Automatic matches of the figure's words to Homo sapiens gene names (unchecked): MOS, LPL, APOD, TRO, PLTP, CETP
Automatic matches of the figure's words to Mus musculus gene names (unchecked): Mos, Lpl, Apod, Tro, Pltp, pogo, Itgal
